Category: Tetralogy of Fallot
Organism: Homo sapiens
Source: DisGeNet, disease

Members (16):
- CITED2, FLT4, FOXC1, FOXC2, FOXH1, GATA4, GATA5, GATA6, GDF1, GJA5, HAND2, JAG1, NKX2-5, NKX2-6, TBX1, ZFPM2